Interference with type I IFN-activated JAK/STAT signaling pathway and antiviral ISGs
Antagonizing Interferon-Mediated Immune Response by Porcine Reproductive and Respiratory Syndrome Virus. Rong Wang, et al. Biomed Res Int. 2014;2014:315470. PMC4101967, Figure 2

Interference with type I IFN-activated JAK/STAT signaling pathway and antiviral ISGs. IFN-α/-β binds to their receptors IFNAR-1 and IFNAR-2 on cell membrane, which activates JAK/STAT pathway. “P” besides STAT1 and STAT2 indicates phosphorylation. PRRSV nsp1β inhibits ISGF3 nuclear translocation via inducing degradation of KPNA1, which is essential for mediating the nuclear import of ISGF3. N protein also inhibits ISGF3 nuclear translocation. And nsp2 reduces ISG15 production and conjugation via its deubiquitination activity.

Automatic matches of the figure's words to Homo sapiens gene names (unchecked): IFNAR2, IFNAR1, TYK2, STAT2, IRF9, ISG15, KPNA1, KPNB1
